Docosenoyl-CoA + H2O <=> CoA + Erucic acid
KEGG reaction R08187

Equation
Docosenoyl-CoA + H2O <=> CoA + Erucic acid

Compounds
* H2O (C00001, H2O)
* CoA (C00010, C21H36N7O16P3S)
* Erucic acid (C08316, C22H42O2)
* Docosenoyl-CoA (C16531, C43H76N7O17P3S)

Substrate-product pairs
* CoA / Docosenoyl-CoA (RC00004)
* Erucic acid / Docosenoyl-CoA (RC00014)

Pathways
* Biosynthesis of unsaturated fatty acids (map01040)

Enzymes
* (EC 3.1.2.-)
